EIF4E2
Organism: Homo sapiens
Identifier: O60573
Protein name: Eukaryotic translation initiation factor 4E type 2

Regulation collected from pathway and interaction resources:
1. EIF4EBP1 (Eukaryotic translation initiation factor 4E-binding protein 1) inhibits EIF4E2 [HINT, HPRD, HuRI, InnateDB, IntAct, SPIKE, Wang; PMID 15094042, 17368478, 28698298, 33961781, 17145710]
2. ARIH1 (E3 ubiquitin-protein ligase ARIH1) inhibits EIF4E2 [HINT, HPRD, Lit-BM-17, SIGNOR; PMID 14623119, 35716664]
3. Signalling regulators without a cited paper, each activates EIF4E2: MKNK1, MKNK2 [Wang]
4. AR (Androgen receptor) regulates transcription of EIF4E2 [HTRIdb; PMID 20610535]
5. Small molecules without a cited paper, each acts on EIF4E2: 36314 [CancerDrugsDB]
6. Binding partners, no direction known: EIF4EBP3 [HINT, HPRD, SPIKE; PMID 33961781, 16189514]; EIF4ENIF1 [HINT, HPRD, HuRI, IntAct, SPIKE; PMID 33961781, 16189514, 19060904, 16713569]; GIGYF1 [HINT, HuRI, IntAct, Lit-BM-17; PMID 28698298, 33961781, 22751931]; GIGYF2 [BioGRID, HINT, IntAct, Lit-BM-17; PMID 35878012, 22751931, 28698298, 33961781, 33053355]; KRT20 [HPRD, SPIKE; PMID 16189514]; KRTAP4-12 [HPRD, SPIKE; PMID 16189514, 16713569]; YWHAZ [HINT, SPIKE; PMID 15161933, 35271311]

Intercellular roles and location: intracellular